Category: Dendritic cells
Organism: Homo sapiens
Source: PanglaoDB, cell type

Members (137):
- ADAM19, ADGRE1, ADGRG5, AIF1, ANXA1, AP1S3, ARG1, ASS1, AXL, B2KG20, BATF3, BTLA, C1orf54, CADM1, CAMK2D, CCL17, CCL22, CCR2, CCR7, CD14, CD163, CD180, CD1A, CD1B, CD1C, CD207, CD209, CD22, CD28, CD83, CD86, CD8A, CLEC10A, CLEC7A, CLEC9A, CR2, CTSS, CX3CR1, CXCL16, CXCL8, CXCR3, CXCR4, DAB2, DNASE1L3, DPP4, ETV6, FABP4, FCER1A, FCGR2B, FCGR3A
- FGD2, FLT3, FTL, GPR132, GPR68, HCK, HFE, HLA-A, HLA-B, HLA-C, HLA-DMA, HLA-DMB, HLA-DPA1, HLA-DPB1, HLA-DQA1, HLA-DQB1, HLA-DRA, HLA-DRB1, HLA-DRB5, IL6, IRF8, ITGAE, ITGAM, ITGAX, JAML, KIT, KMO, LAMP3, LGALS3, LILRB2, LST1, LY75, LYZ, MACROH2A1, NAAA, NAPSA, NR2F6, NR4A3, P01921, P04230, P04231, P06342, P06343, P06345, P06346, P14483, P18468, P18469, P2RY10, PDCD1LG2
- PDPN, PLAC8, PLBD1, PPL, PPP1R14A, PTPRC, Q8CJ91, Q91ZX1, Q9EP95, RAB30, RAB7B, RELB, RNASE6, RYR1, S100A4, S100A8, S100A9, S100B, SCIMP, SEMA4A, SEPTIN6, SERPINA1, SERPINB9, SIGLEC6, SIRPA, SLAMF7, SLAMF8, SLC11A1, SLURP1, TLR3, TLR9, TRAF1, TREM2, VCAN, VSIG4, XCR1, ZBTB46